Compound: Kanamycin sulfate
KEGG compound C08046
Also called: Kanamycin monosulfate

Properties
- Formula: C18H36N4O11. H2SO4
- Exact mass: 582.2054
- Mol weight: 582.58

Comment
- Same as: D00866

Cross-references
- CAS: 25389-94-0
- PubChem: 10246
- NIKKAJI: J203.663K
